Possible Homo sapiens genes, matched automatically to the figure's text: POMC, FBN1, IKBKB, AGRP, NFKB1

Caption: Opposing views of the effects of autophagy on hypothalamic food sensing. (a) With acute starvation, the increased serum FFAs released from adipocyte lipid stores result in increased FFA levels in AgRP neurons and FFA incorporation into LDs. Starvation-stimulated autophagy breaks down LDs into FFAs that induce AgRP production. AgRP increases food intake both directly and indirectly through inhibitory effects on POMC neurons. An increase in autophagy in hypothalamic AgRP neurons therefore translates into increased food intake and body mass. (b) With chronic HFD feeding, the hypothalamic levels of autophagy are decreased. Reduced autophagy leads to an inflammatory response, which includes activation of the IκB kinase β (IKKβ)/NF-κB signaling pathway, that increases food intake. In this proposed model, a decrease in hypothalamic neuron autophagy increases food intake and body mass
Paper: Regulation of lipid stores and metabolism by lipophagy. K Liu, et al. Cell Death Differ. 2013 Jan;20(1):3-11. PMC3524634, Figure 2
Pathway figure: Opposing views of the effects of autophagy on hypothalamic food sensing
